Pathway: lipoprotein biosynthesis (signal peptide cleavage)
Organism: Francisella tularensis subsp. novicida (strain ATCC 15482 / CCUG 33449 / U112)

Class: Protein modification

Member: Lipoprotein signal peptidase, gene lspA (FTN_0440), UniProt A0Q528, EC 3.4.23.36
  Release of signal peptides from bacterial membrane prolipoproteins. Hydrolyzes -Xaa-Yaa-Zaa-|-(S,diacylglyceryl)Cys-, in which Xaa is hydrophobic (preferably Leu), and Yaa (Ala or Ser) and Zaa (Gly or Ala) have small, neutral side chains.
  Location: Cell inner membrane; Multi-pass membrane protein
  Function: This protein specifically catalyzes the removal of signal peptides from prolipoproteins.
  Evidence for the pathway: by sequence model
